One subsystem of Sco-GEM, a genome-scale metabolic model of Streptomyces coelicolor A3(2): 4 reactions and 8 genes.
The model file names no subsystems; reactions are grouped by the subsystem or pathway that their identifiers have in BiGG, VMH, KEGG or MetaCyc, so a group may be only a fragment of its pathway.

1. Butyryl-CoA dehydrogenase, EC 1.3.8.7
   FADH2 + Acryloyl-CoA → FAD + Propanoyl-CoA  (cytoplasm)
   Genes: SCI30A.11 or SCO2774 or SCO6787

2. malonate-semialdehyde dehydrogenase, EC 1.2.1.15
   H2O + Malonate semialdehyde + NAD+ ⇌ 2 H+ + Malonate + NADH  (cytoplasm)

3. 3-Aminopropanoate:2-oxoglutarate aminotransferase, EC 2.6.1.-
   2-Oxoglutarate + beta-Alanine ⇌ L-Glutamate + Malonate semialdehyde  (cytoplasm)
   Genes: gabT or SCO6412 or SCO7034 or SC66T3.33

4. beta-alanine aminotransferase;beta-alanine transaminase, EC 2.6.1.18
   L-Alanine + Malonate semialdehyde ⇌ beta-Alanine + Pyruvate  (cytoplasm)
   Genes: G_SCO5655

Genes: gabT, SCO6412, SCO7034, SC66T3.33, G_SCO5655, SCI30A.11, SCO2774, SCO6787

Subsystem: beta-Alanine metabolism